ROS Detoxification in Synechocystis sp. PCC 6803
Subsystem of iSynCJ816, a genome-scale metabolic model of Synechocystis sp. PCC 6803. It holds 1 reaction and 1 gene.
The model file names no subsystems; reactions are grouped by the subsystem or pathway that their identifiers have in BiGG, VMH, KEGG or MetaCyc, so a group may be only a fragment of its pathway.

reaction | equation | compartment | EC | gene rule | PMID
CAT: Catalase | 2 Hydrogen peroxide -> 2 H2O + O2 | cytosol | 1.11.1.21, 1.11.1.6 | katG [SGL_RS09095] | -